Organism: Pseudomonas aeruginosa PAO1
Location: Unknown
Specific function: hydrolase activity, acting on ester bonds

Gene Ontology:
Function: hydrolase activity, acting on ester bonds

Protein: hypothetical protein (PA0822)